# Loss of CDKN1B to p27-cell cycle G1/S
KEGG network element N00093, Homo sapiens
Type: Variant

Definition:
CDKN1B* // (CCNE+CDK2) -> RB1 // E2F

Steps:
1. CDKN1B* has lost its interaction with (CCNE+CDK2) ((CCNE1, CCNE2)+CDK2).
2. (CCNE+CDK2) acts upstream of RB1.
3. RB1 has lost its interaction with E2F (E2F1, E2F2, E2F3).

Variants:
* 1027v1 (CDKN1B*)  CDKN1B loss

Genes:
* CDKN1B; cyclin dependent kinase inhibitor 1B (GeneID 1027)
* CCNE1; cyclin E1 (GeneID 898)
* CCNE2; cyclin E2 (GeneID 9134)
* CDK2; cyclin dependent kinase 2 (GeneID 1017)
* RB1; RB transcriptional corepressor 1 (GeneID 5925)
* E2F1; E2F transcription factor 1 (GeneID 1869)
* E2F2; E2F transcription factor 2 (GeneID 1870)
* E2F3; E2F transcription factor 3 (GeneID 1871)

Network maps:
* Prostate cancer (nt06272)
* Cell cycle (cancer) (nt06230)

Pathways:
* Prostate cancer (hsa05215)

Diseases:
* Prostate cancer (H00024)

References:
* Macri E and Loda M. Role of p27 in prostate carcinogenesis. Cancer Metastasis Rev 17:337-44 (1998) doi:10.1023/A:1006133620914
* Balk SP and Knudsen KE. AR, the cell cycle, and prostate cancer. Nucl Recept Signal 6:e001 (2008) doi:10.1621/nrs.06001
